1,4-dihydroxy-2-naphthoate biosynthesis in Cronobacter sakazakii (strain ATCC BAA-894) (Enterobacter sakazakii)

Class: Quinol/quinone metabolism

Sub-pathway: 1,4-dihydroxy-2-naphthoate from chorismate
Step 2 of 7: 2-succinyl-5-enolpyruvyl-6-hydroxy-3-cyclohexene-1-carboxylate synthase, gene menD (ESA_00949), UniProt A7MHU4, EC 2.2.1.9
  isochorismate + 2-oxoglutarate + H(+) = 5-enolpyruvoyl-6-hydroxy-2-succinyl-cyclohex-3-ene-1-carboxylate + CO2 [RHEA:25593]
  Cofactors: Mg(2+), Mn(2+), thiamine diphosphate
  Function: Catalyzes the thiamine diphosphate-dependent decarboxylation of 2-oxoglutarate and the subsequent addition of the resulting succinic semialdehyde-thiamine pyrophosphate anion to isochorismate to yield 2-succinyl-5-enolpyruvyl-6-hydroxy-3-cyclohexene-1-carboxylate (SEPHCHC).
  Evidence for the pathway: by sequence model
Step 3 of 7: 2-succinyl-6-hydroxy-2,4-cyclohexadiene-1-carboxylate synthase, gene menH (ESA_00950), UniProt A7MHU5, EC 4.2.99.20
  5-enolpyruvoyl-6-hydroxy-2-succinyl-cyclohex-3-ene-1-carboxylate = (1R,6R)-6-hydroxy-2-succinyl-cyclohexa-2,4-diene-1-carboxylate + pyruvate [RHEA:25597]
  Evidence for the pathway: by sequence model
